A drug

## Properties
- Component: Tetracycline hydrochloride, Epidihydrocholesterin

## Efficacy
- Antibacterial

## Interactions
- DDI search

This drug is Tetracycline hydrochloride and Epidihydrocholesterin.
KEGG drug D04865
Also called: Tetracycline presteron (TN)

## Classification
- Anatomical Therapeutic Chemical (ATC) classification > J ANTIINFECTIVES FOR SYSTEMIC USE > J01 ANTIBACTERIALS FOR SYSTEMIC USE > J01A TETRACYCLINES > J01AA Tetracyclines > J01AA20 Combinations of tetracyclines
- Therapeutic category of drugs in Japan > 2  Agents affecting individual organs > 27  Dental preparations > 276  Antibiotics > 2760  Antibiotics
- Antimicrobials > Antibacterials > Protein biosynthesis inhibitor > Tetracycline

## Comment
- Therapeutic category: 2760
- ATC code: J01AA20
- Product: D04865<JP>

## Cross-references
- PubChem: 17398200
